Organism: Homo sapiens (Human)

Sub-pathway: dopamine from L-tyrosine
Step 1 of 2: Tyrosine 3-monooxygenase, gene TH, UniProt P07101, EC 1.14.16.2
  (6R)-L-erythro-5,6,7,8-tetrahydrobiopterin + L-tyrosine + O2 => (4aS,6R)-4a-hydroxy-L-erythro-5,6,7,8-tetrahydrobiopterin + L-dopa [RHEA:18201] PMID:15287903, PMID:1680128, PMID:17391063, PMID:24753243, PMID:34922205, PMID:8528210
  Cofactors: Fe(2+)
  Regulation: Inhibited in feedback fashion by the catecholamine neurotransmitters, especially by dopamine in competition with tetrahydrobiopterin (PubMed:15287903). Phosphorylation of several Ser/Thr residues in the N-terminus regulates the catalytic activity (PubMed:1680128, PubMed:7901013). Ser-62 and Ser-71 are readily phosphorylated to activate the catalytic activity (PubMed:1680128, PubMed:7901013). A Cysteine modification induced by N-ethylmaleimide (NEM), inhibits tyrosine 3-monooxygenase activity through the modification of the Cys-207 (PubMed:34922205).
  Location: Cytoplasm, perinuclear region. Nucleus. Cell projection, axon. Cytoplasm. Cytoplasmic vesicle, secretory vesicle, synaptic vesicle
  Function: Catalyzes the conversion of L-tyrosine to L-dihydroxyphenylalanine (L-Dopa), the rate-limiting step in the biosynthesis of catecholamines, dopamine, noradrenaline, and adrenaline. Uses tetrahydrobiopterin and molecular oxygen to convert tyrosine to L-Dopa (PubMed:15287903, PubMed:1680128, PubMed:17391063, PubMed:24753243, PubMed:34922205, PubMed:8528210, Ref.18). In addition to tyrosine, is able to catalyze the hydroxylation of phenylalanine and tryptophan with lower specificity (By similarity). Positively regulates the regression of retinal hyaloid vessels during postnatal development (By similarity).
  Function: [Isoform 5]: Lacks catalytic activity.
  Function: [Isoform 6]: Lacks catalytic activity.
  Evidence for the pathway: experimental (PMID:17391063)
Step 2 of 2: Aromatic-L-amino-acid decarboxylase, gene DDC, UniProt P20711, EC 4.1.1.28
  L-dopa + H(+) = dopamine + CO2 [RHEA:12272]
  5-hydroxy-L-tryptophan + H(+) = serotonin + CO2 [RHEA:18533]
  Cofactors: pyridoxal 5'-phosphate
  Function: Catalyzes the decarboxylation of L-3,4-dihydroxyphenylalanine (DOPA) to dopamine and L-5-hydroxytryptophan to serotonin.
  Evidence for the pathway: by similarity

Pathway: dopamine biosynthesis (catecholamine biosynthesis) in Homo sapiens (Human).
